One subsystem of iCstrKCNa01FB23 (BioModels MODEL2304270005), a genome-scale metabolic model of Corynebacterium striatum: 108 reactions and 114 genes.

1. 3-(3-hydroxy-phenyl)propionate hydroxylase, EC 1.14.13.127
   3-(3-hydroxy-phenyl)propionate + H+ + NADH + O2 -> 3-(2,3-Dihydroxyphenyl)propanoate + H2O + NAD+  (cytosol)
   Genes: WP_086890497

2. 2,3-dihydroxypheylpropionate 1,2-dioxygenase, EC 1.13.11.16
   3-(2,3-Dihydroxyphenyl)propanoate + O2 -> H+ + 2-Hydroxy-6-oxonona-2,4-diene-1,9-dioate  (cytosol)

3. 2-hydroxy-6-ketonona-2,4-dienedioic acid hydrolase, EC 3.7.1.14
   H2O + 2-Hydroxy-6-oxonona-2,4-diene-1,9-dioate -> H+ + 2-Oxopent-4-enoate + Succinate  (cytosol)
   Genes: WP_086892223

4. 2-oxopent-4-enoate hydratase, EC 4.2.1.80
   H2O + 2-Oxopent-4-enoate -> 4-Hydroxy-2-oxopentanoate  (cytosol)
   Genes: WP_086890503

5. HOPNTAL3, EC 4.1.3.39
   4-Hydroxy-2-oxopentanoate -> Acetaldehyde + Pyruvate  (cytosol)

6. Aldehyde dehydrogenase (acetaldehyde, NAD), EC 1.2.1.5
   Acetaldehyde + H2O + NAD+ -> Acetate + 2 H+ + NADH  (cytosol)
   Genes: WP_005529733 or WP_086890509

7. Acetate kinase, EC 2.7.2.15
   Acetate + ATP <-> Acetyl phosphate + ADP  (cytosol)
   Genes: WP_086890658 or WP_086890663

8. Phosphotransacetylase, EC 2.3.1.8
   Acetyl-CoA + Phosphate <-> Acetyl phosphate + CoA  (cytosol)
   Genes: WP_086890662

9. Succinyl-CoA:acetate CoA transferase, EC 2.8.3.18
   Acetate + Succinyl-CoA <-> Acetyl-CoA + Succinate  (cytosol)
   Genes: WP_086890773

10. Acetyl-CoA C-acetyltransferase, EC 2.3.1.9
   2 Acetyl-CoA <-> Acetoacetyl-CoA + CoA  (cytosol)
   Genes: WP_086890533 or WP_086890755 or WP_086891914

11. 3-hydroxyacyl-CoA dehydrogenase (acetoacetyl-CoA), EC 1.1.1.35
   Acetoacetyl-CoA + H+ + NADH <-> (S)-3-Hydroxybutanoyl-CoA + NAD+  (cytosol)
   Genes: WP_049146698

12. 3-hydroxyacyl-CoA dehydratase (3-hydroxybutanoyl-CoA), EC 4.2.1.55
   (S)-3-Hydroxybutanoyl-CoA <-> Crotonoyl-CoA + H2O  (cytosol)
   Genes: WP_049146700 or WP_049146705 or WP_086890687

13. 3-ketoacyl-CoA thiolase, EC 2.3.1.9
   Acetoacetyl-CoA + CoA -> 2 Acetyl-CoA  (cytosol)
   Genes: WP_086890755

14. Acetyl-CoA carboxylase, EC 6.4.1.2
   Acetyl-CoA + ATP + Bicarbonate -> ADP + H+ + Malonyl-CoA + Phosphate  (cytosol)
   Genes: WP_086890604 or WP_086891945

15. Citrate synthase, EC 2.3.3.3
   Acetyl-CoA + H2O + Oxaloacetate -> Citrate + CoA + H+  (cytosol)
   Genes: WP_086891782 or WP_086891961

16. Serine O-acetyltransferase, EC 2.3.1.30
   Acetyl-CoA + L-Serine <-> O-Acetyl-L-serine + CoA  (cytosol)
   Genes: WP_086890779 or WP_086891425

17. Cysteine synthase, EC 2.5.1.65
   O-Acetyl-L-serine + Hydrogen sulfide -> Acetate + L-Cysteine  (cytosol)
   Genes: WP_086890780

18. Succinyl-CoA synthetase (ADP-forming), EC 6.2.1.5
   ATP + CoA + Succinate <-> ADP + Phosphate + Succinyl-CoA  (cytosol)
   Genes: WP_086890455 and WP_086890456

19. Succinyl-coA reductase (NADPH), EC 1.2.1.76
   H+ + NADPH + Succinyl-CoA <-> CoA + NADP+ + Succinic semialdehyde  (cytosol)
   Genes: WP_086890505

20. Gamma-hydroxybutyrate dehydrogenase (NADPH), EC 1.1.1.-, 1.1.1.
   H+ + NADPH + Succinic semialdehyde <-> Gamma-hydroxybutyrate + NADP+  (cytosol)
   Genes: WP_086892125

21. Succinate-semialdehyde dehydrogenase (NAD), EC 1.2.1.24
   H2O + NAD+ + Succinic semialdehyde -> 2 H+ + NADH + Succinate  (cytosol)
   Genes: WP_086890505 or WP_086890509 or WP_086891871 or (WP_086890337 and WP_086891667)

22. Succinate-semialdehyde dehydrogenase (NADP), EC 1.2.1.79
   H2O + NADP+ + Succinic semialdehyde -> 2 H+ + NADPH + Succinate  (cytosol)
   Genes: WP_086890337 or WP_086890505 or WP_086890509 or WP_086891667 or WP_086891871 or (WP_086890337 and WP_086891667)

23. Tetrahydrodipicolinate succinylase, EC 2.3.1.117
   H2O + Succinyl-CoA + 2,3,4,5-Tetrahydrodipicolinate -> CoA + N-Succinyl-2-L-amino-6-oxoheptanedioate  (cytosol)
   Genes: WP_086891637

24. Succinyldiaminopimelate transaminase, EC 2.6.1.17
   2-Oxoglutarate + N-Succinyl-LL-2,6-diaminoheptanedioate <-> L-Glutamate + N-Succinyl-2-L-amino-6-oxoheptanedioate  (cytosol)
   Genes: WP_086891642 or WP_086891794

25. L-alanine transaminase, EC 2.6.1.2
   2-Oxoglutarate + L-Alanine <-> L-Glutamate + Pyruvate  (cytosol)
   Genes: WP_086891642

26. 5-aminopentanoate:2-oxoglutarate aminotransferase, EC 2.6.1.48
   2-Oxoglutarate + 5-Aminopentanoate <-> L-Glutamate + 5-Oxopentanoate  (cytosol)

27. Aspartate transaminase, EC 2.6.1.1
   2-Oxoglutarate + L-Aspartate <-> L-Glutamate + Oxaloacetate  (cytosol)
   Genes: WP_086890622 or WP_086891642 or WP_086891994

28. Glutamyl-tRNA synthetase, EC 6.1.1.24
   ATP + L-Glutamate + TRNA (Glu) -> AMP + L-Glutamyl-tRNA(Glu) + Diphosphate  (cytosol)
   Genes: WP_086892506

29. Glutamyl-tRNA reductase, EC 1.2.1.70
   L-Glutamyl-tRNA(Glu) + H+ + NADPH -> L-Glutamate 1-semialdehyde + NADP+ + TRNA (Glu)  (cytosol)
   Genes: WP_086892139

30. Glutamate-1-semialdehyde aminotransferase, EC 5.4.3.8
   L-Glutamate 1-semialdehyde <-> 5-Amino-4-oxopentanoate  (cytosol)
   Genes: WP_086892123

31. Porphobilinogen synthase, EC 4.2.1.24
   2 5-Amino-4-oxopentanoate -> H+ + 2 H2O + Porphobilinogen  (cytosol)
   Genes: WP_086892136

32. Phosphoserine transaminase, EC 2.6.1.52
   3-Phosphohydroxypyruvate + L-Glutamate -> 2-Oxoglutarate + O-Phospho-L-serine  (cytosol)
   Genes: WP_086891783

33. 4-aminobutyrate transaminase, EC 2.6.1.19
   4-Aminobutanoate + 2-Oxoglutarate -> L-Glutamate + Succinic semialdehyde  (cytosol)
   Genes: WP_086891876

34. Isocitrate dehydrogenase (NAD), EC 1.1.1.41
   Isocitrate + NAD+ <-> 2-Oxoglutarate + CO2 + NADH  (cytosol)

35. Isocitrate dehydrogenase (NADP), EC 1.1.1.42
   Isocitrate + NADP+ <-> 2-Oxoglutarate + CO2 + NADPH  (cytosol)
   Genes: WP_086891984

36. Phosphoserine phosphatase (L-serine), EC 3.1.3.3
   H2O + O-Phospho-L-serine -> Phosphate + L-Serine  (cytosol)
   Genes: WP_005531569 or WP_086892141 or WP_086892350

37. Glycine hydroxymethyltransferase, reversible, EC 2.1.2.1
   L-Serine + 5,6,7,8-Tetrahydrofolate <-> Glycine + H2O + 5,10-Methylenetetrahydrofolate  (cytosol)
   Genes: WP_086891688

38. Methylenetetrahydrofolate dehydrogenase (NADP), EC 1.5.1.5
   5,10-Methylenetetrahydrofolate + NADP+ <-> 5,10-Methenyltetrahydrofolate + NADPH  (cytosol)
   Genes: WP_086892001

39. Methenyltetrahydrofolate cyclohydrolase, EC 3.5.4.9
   H2O + 5,10-Methenyltetrahydrofolate <-> 10-Formyltetrahydrofolate + H+  (cytosol)
   Genes: WP_086891399 or WP_086892001

40. 5 10 methylenetetrahydrofolatereductase  NADPH, EC 1.5.1.20
   H+ + 5,10-Methylenetetrahydrofolate + NADPH -> 5-Methyltetrahydrofolate + NADP+  (cytosol)
   Genes: WP_086890449

41. Malate dehydrogenase, EC 1.1.1.37
   L-Malate + NAD+ <-> H+ + NADH + Oxaloacetate  (cytosol)
   Genes: WP_086890518 or WP_086890870

42. Phosphoenolpyruvate carboxykinase, EC 4.1.1.49
   ATP + Oxaloacetate -> ADP + CO2 + Phosphoenolpyruvate  (cytosol)
   Genes: WP_086890610

43. Enolase, EC 4.2.1.11
   D-Glycerate 2-phosphate <-> H2O + Phosphoenolpyruvate  (cytosol)
   Genes: WP_086891700

44. Phosphoenolpyruvate carboxylase, EC 4.1.1.31
   CO2 + H2O + Phosphoenolpyruvate -> H+ + Oxaloacetate + Phosphate  (cytosol)
   Genes: WP_086891991

45. Pyruvate kinase, EC 2.7.1.40
   ADP + H+ + Phosphoenolpyruvate -> ATP + Pyruvate  (cytosol)
   Genes: WP_086892003 or WP_086892379

46. L-lactate dehydrogenase, EC 1.1.1.27
   L-Lactate + NAD+ <-> H+ + NADH + Pyruvate  (cytosol)
   Genes: WP_086892323

47. Pyruvate carboxylase, EC 6.4.1.1
   ATP + Bicarbonate + Pyruvate -> ADP + H+ + Oxaloacetate + Phosphate  (cytosol)
   Genes: WP_086891262 or WP_086891954

48. Pyruvate dehydrogenase, EC 2.3.1.12
   CoA + NAD+ + Pyruvate -> Acetyl-CoA + CO2 + NADH  (cytosol)
   Genes: (WP_086890992 and WP_086891030) or (WP_086890992 and WP_086891030 and WP_086892188)

49. Pyruvate formate lyase, EC 2.3.1.54
   CoA + Pyruvate -> Acetyl-CoA + Formate  (cytosol)
   Genes: WP_086890807 or WP_086890809 or (WP_086890807 and WP_086890809)

50. Formate dehydrogenase, EC 1.2.1.2
   Formate + NAD+ -> CO2 + NADH  (cytosol)
   Genes: WP_086891654 or WP_086892071

51. Formate-tetrahydrofolate ligase, EC 6.3.4.3
   ATP + Formate + 5,6,7,8-Tetrahydrofolate -> 10-Formyltetrahydrofolate + ADP + Phosphate  (cytosol)
   Genes: WP_086891399

52. Glutarate-semialdehyde:NAD+ oxidoreductase, EC 1.2.1.20
   H2O + NAD+ + 5-Oxopentanoate -> 2 H+ + NADH + Glutarate  (cytosol)
   Genes: WP_086890505 or WP_086891871 or WP_086892212

53. Aldehyde dehydrogenase (acetaldehyde, NADP), EC 1.2.1.5
   Acetaldehyde + H2O + NADP+ -> Acetate + 2 H+ + NADPH  (cytosol)
   Genes: WP_005529733

54. Aldehyde dehydrogenase (phenylacetaldehyde, NAD), EC 1.2.1.5
   H2O + NAD+ + Phenylacetaldehyde <-> H+ + NADH + Phenylacetic acid  (cytosol)
   Genes: WP_086890509

55. Phenylacetate-CoA ligase, EC 6.2.1.30
   ATP + CoA + Phenylacetic acid -> AMP + Phenylacetyl-CoA + Diphosphate + H+  (cytosol)
   Genes: WP_086892310

56. Aspartate kinase, EC 2.7.2.4
   L-Aspartate + ATP <-> 4-Phospho-L-aspartate + ADP  (cytosol)
   Genes: WP_086892249

57. Aspartate-semialdehyde dehydrogenase, EC 1.2.1.11
   L-Aspartate 4-semialdehyde + NADP+ + Phosphate <-> 4-Phospho-L-aspartate + H+ + NADPH  (cytosol)
   Genes: WP_086892248

58. Catechol 2 3 dioxygenase, EC 1.13.11.2
   O2 + Catechol -> 2-Hydroxymuconate semialdehyde + H+  (cytosol)
   Genes: WP_086890502

59. 2 hydroxymuconic semi aldehyde, EC 3.7.1.9
   H2O + 2-Hydroxymuconate semialdehyde -> Formate + H+ + 2-Oxopent-4-enoate  (cytosol)

60. Fumarase, EC 4.2.1.2
   Fumarate + H2O <-> L-Malate  (cytosol)
   Genes: WP_086891679

61. Glycolaldehyde dehydrogenase, EC 1.2.1.21
   Glycolaldehyde + H2O + NAD+ -> Glycolate + 2 H+ + NADH  (cytosol)
   Genes: WP_086890374

62. Glycolate oxidase, EC 1.1.3.15
   Glycolate + O2 -> Glyoxylate + Hydrogen peroxide  (cytosol)
   Genes: WP_086891611

63. Glycolate dehydrogenase (NAD), EC 1.1.1.79
   Glyoxylate + H+ + NADH -> Glycolate + NAD+  (cytosol)
   Genes: WP_086890889 or WP_086892125

64. Glycolate dehydrogenase (NADP), EC 1.1.1.79
   Glyoxylate + H+ + NADPH -> Glycolate + NADP+  (cytosol)
   Genes: WP_086890889

65. Gluconokinase, EC 2.7.1.12
   ATP + D-Gluconate -> 6-Phospho-D-gluconate + ADP + H+  (cytosol)
   Genes: WP_086892472

66. Phosphogluconate dehydrogenase, EC 1.1.1.44
   6-Phospho-D-gluconate + NADP+ -> CO2 + NADPH + D-Ribulose 5-phosphate  (cytosol)
   Genes: WP_086891372

67. Ribulose 5-phosphate 3-epimerase, EC 5.1.3.1
   D-Ribulose 5-phosphate <-> D-Xylulose 5-phosphate  (cytosol)
   Genes: WP_086891453

68. Transketolase, EC 2.2.1.1
   D-Erythrose 4-phosphate + D-Xylulose 5-phosphate <-> D-Fructose 6-phosphate + Glyceraldehyde 3-phosphate  (cytosol)
   Genes: WP_086891438

69. Phosphofructokinase, EC 2.7.1.11
   ATP + D-Fructose 6-phosphate -> ADP + D-Fructose 1,6-bisphosphate + H+  (cytosol)
   Genes: WP_086891521

70. Fructose-bisphosphate aldolase, EC 4.1.2.13
   D-Fructose 1,6-bisphosphate <-> Dihydroxyacetone phosphate + Glyceraldehyde 3-phosphate  (cytosol)
   Genes: WP_086890654

71. Methylglyoxal synthase, EC 4.2.3.3
   Dihydroxyacetone phosphate -> Methylglyoxal + Phosphate  (cytosol)
   Genes: WP_086890765 (can also be spontaneous)

72. Triose-phosphate isomerase, EC 5.3.1.1
   Dihydroxyacetone phosphate <-> Glyceraldehyde 3-phosphate  (cytosol)
   Genes: WP_046645945

73. Glyceraldehyde-3-phosphate dehydrogenase, EC 1.2.1.59
   Glyceraldehyde 3-phosphate + NAD+ + Phosphate <-> 3-Phospho-D-glyceroyl phosphate + H+ + NADH  (cytosol)
   Genes: WP_086891444 or WP_086891717

74. Phosphoglycerate kinase, EC 2.7.2.3
   3-Phospho-D-glycerate + ATP <-> 3-Phospho-D-glyceroyl phosphate + ADP  (cytosol)
   Genes: WP_086891443

75. Fructose-bisphosphatase, EC 3.1.3.11
   D-Fructose 1,6-bisphosphate + H2O -> D-Fructose 6-phosphate + Phosphate  (cytosol)
   Genes: WP_086891678 or WP_086891811

76. 3-hydroxyadipyl-CoA dehydrogenase (NAD+), EC 1.1.1.35
   (3S)-3-Hydroxyadipyl-CoA + NAD+ <-> H+ + NADH + 3-Oxoadipyl-CoA  (cytosol)

77. 3-oxoadipyl-CoA thiolase, EC 2.3.1.174
   CoA + 3-Oxoadipyl-CoA -> Acetyl-CoA + Succinyl-CoA  (cytosol)
   Genes: WP_086890533 or WP_086891914

78. 4 hydroxyphenylacetate 3 monooxygenase nadh, EC 1.14.14.9
   H+ + NADH + O2 + 4-Hydroxyphenylacetate -> H2O + NAD+ + 3-4-Dihydroxyphenylacetate  (cytosol)
   Genes: WP_086891376

79. 3 4 dihydroxyphenylacetate 2 3 dioxygenase, EC 1.13.11.15
   O2 + 3-4-Dihydroxyphenylacetate -> H+ + 2-Hydroxy-5-carboxymethylmuconate-Semialdehyde  (cytosol)

80. 4 carboxy 2 hydroxymuconate 6 semialdehyde dehydrogenase, EC 1.2.1.60
   H2O + NAD+ + 2-Hydroxy-5-carboxymethylmuconate-Semialdehyde -> 2 H+ + NADH + 5-Carboxymethyl-2-hydroxymuconate  (cytosol)
   Genes: WP_086890501

81. 5 carboxymethyl 2 hydroxymuconate delta isomerase, EC 5.3.3.10
   5-Carboxymethyl-2-hydroxymuconate -> 5-Carboxy-2-oxohept-3-enedioate  (cytosol)

82. Hydroxypyruvate reductase (NADH), EC 1.1.1.81
   H+ + Hydroxypyruvate + NADH -> (R)-Glycerate + NAD+  (cytosol)
   Genes: WP_086890889

83. Glycerate kinase, EC 2.7.1.31
   ATP + (R)-Glycerate -> D-Glycerate 2-phosphate + ADP + H+  (cytosol)
   Genes: WP_086891114

84. Phosphoglycerate mutase, EC 5.4.2.12
   D-Glycerate 2-phosphate <-> 3-Phospho-D-glycerate  (cytosol)
   Genes: WP_086890577 or WP_086892122 or WP_086892498

85. Phosphoglycerate dehydrogenase, EC 1.1.1.95
   3-Phospho-D-glycerate + NAD+ -> 3-Phosphohydroxypyruvate + H+ + NADH  (cytosol)
   Genes: WP_086891503

86. Phosphoglycerate mutase, EC 5.4.2.12
   3-Phospho-D-glycerate <-> D-Glycerate 2-phosphate  (cytosol)
   Genes: WP_086890896

87. HSDx, EC 1.1.1.3
   L-Homoserine + NAD+ <-> L-Aspartate 4-semialdehyde + H+ + NADH  (cytosol)
   Genes: WP_086891583

88. Homoserine dehydrogenase (NADPH), EC 1.1.1.3
   L-Homoserine + NADP+ <-> L-Aspartate 4-semialdehyde + H+ + NADPH  (cytosol)
   Genes: WP_086891583

89. Homoserine kinase, EC 2.7.1.39
   ATP + L-Homoserine -> ADP + H+ + O-Phospho-L-homoserine  (cytosol)
   Genes: WP_086891582

90. Threonine synthase, EC 4.2.3.1
   H2O + O-Phospho-L-homoserine -> Phosphate + L-Threonine  (cytosol)
   Genes: WP_086891010

91. Lactaldehyde dehydrogenase, EC 1.2.1.22
   H2O + L-Lactaldehyde + NAD+ -> 2 H+ + L-Lactate + NADH  (cytosol)
   Genes: WP_005529733

92. Methylmalonate-semialdehyde dehydrogenase (propanol), EC 1.2.1.87
   CoA + NAD+ + Propanal <-> H+ + NADH + Propanoyl-CoA  (cytosol)

93. Propionyl-CoA carboxylase, EC 6.4.1.3
   ATP + Bicarbonate + Propanoyl-CoA -> ADP + H+ + (S)-Methylmalonyl-CoA + Phosphate  (cytosol)
   Genes: WP_086890604 or WP_086891952

94. 6-phosphogluconolactonase, EC 3.1.1.31
   6-phospho-D-glucono-1,5-lactone + H2O -> 6-Phospho-D-gluconate + H+  (cytosol)
   Genes: WP_086891442

95. Sulfate adenylyltransferase, EC 2.7.7.4
   ATP + H+ + Sulfate -> Adenosine 5'-phosphosulfate + Diphosphate  (cytosol)
   Genes: WP_086891720 or (WP_086890628 and WP_086890629)

96. Adenylyl-sulfate kinase, EC 2.7.1.25
   Adenosine 5'-phosphosulfate + ATP -> ADP + H+ + 3'-Phosphoadenylyl sulfate  (cytosol)
   Genes: WP_086890628 and WP_086890629

97. Phosphoadenylyl-sulfate reductase (thioredoxin), EC 1.8.4.8
   3'-Phosphoadenylyl sulfate + Reduced thioredoxin -> 2 H+ + Adenosine 3',5'-bisphosphate + Sulfite + Oxidized thioredoxin  (cytosol)
   Genes: WP_086890559 or WP_086890627

98. Sulfite reductase
   4 H+ + 3 NADH + Sulfite -> 3 H2O + Hydrogen sulfide + 3 NAD+  (cytosol)

99. Succinyl-diaminopimelate desuccinylase, EC 3.5.1.18
   H2O + N-Succinyl-LL-2,6-diaminoheptanedioate -> LL-2,6-Diaminoheptanedioate + Succinate  (cytosol)
   Genes: WP_086891635 or WP_086892304

100. Diaminopimelate epimerase, EC 5.1.1.7
   LL-2,6-Diaminoheptanedioate <-> Meso-2,6-Diaminoheptanedioate  (cytosol)
   Genes: WP_086891211

101. Diaminopimelate decarboxylase, EC 4.1.1.20
   Meso-2,6-Diaminoheptanedioate + H+ -> CO2 + L-Lysine  (cytosol)
   Genes: WP_086891584

102. Lysine oxygenase, EC 1.13.12.2
   L-Lysine + O2 -> CO2 + H2O + 5-Aminopentanamide  (cytosol)

103. APENTAMAH, EC 3.5.1.30
   H2O + 5-Aminopentanamide -> 5-Aminopentanoate + Ammonia + H+  (cytosol)

104. Uroporphyrinogen-III synthase, EC 4.2.1.75
   Hydroxymethylbilane -> H2O + Uroporphyrinogen III  (cytosol)
   Genes: WP_086892137

105. Uroporphyrinogen methyltransferase, EC 2.1.1.107
   2 S-Adenosyl-L-methionine + Uroporphyrinogen III -> 2 S-Adenosyl-L-homocysteine + Dihydrosirohydrochlorin + H+  (cytosol)
   Genes: WP_086892467

106. Sirohydrochlorin dehydrogenase (NAD), EC 1.3.1.76
   Dihydrosirohydrochlorin + NAD+ -> H+ + NADH + Sirohydrochlorin  (cytosol)
   Genes: WP_086892467

107. Vanillateoxygen oxidoreductase  demethylating, EC 1.14.13.82
   H+ + NADH + O2 + Vanillate -> Formaldehyde + H2O + NAD+ + 3,4-Dihydroxybenzoate  (cytosol)

108. Aldehyde dehydrogenase  formaldehyde  NAD, EC 1.2.1.46
   Formaldehyde + H2O + NAD+ -> Formate + 2 H+ + NADH  (cytosol)
   Genes: WP_086891518 or WP_086892196

Subsystem: Microbial metabolism in diverse environments